Organism: Mus musculus
Assembly: Homotrimer

Components:
1. Mmrn1 (Multimerin-1, UniProt B2RPV6), 3 copies

Evidence: biological system reconstruction evidence based on homology evidence used in manual assertion (ECO:0005610)
References: PMID 22566882, PMID 9454761, PMID 16363244, PMID 20138333, PMID 7642592

Complex: Multimerin-1 complex
Complex Portal accession: CPX-447
Also called: EMILIN-4 complex; Platelet glycoprotein Ia* complex; 155 kDa platelet multimerin complex; p155 platelet multimerin complex; p-155 platelet multimerin complex; Elastic microfibrillar interface 4 complex

Glycoprotein complex of the C1q/TNF superfamily involved in cell adhesion of vascular endothelial cells and platelets via binding to integrins alphaIIb-beta3 (CPX-3116) and alphav-beta3 (CPX-3035). Binding to Factor V (O88783) and Factor Va (activated Factor V) inhibits thrombin generation. Sequestered in platelet alpha granules prior to secretion into the extracellular matrix (ECM).

Properties: The basic functional unit is a homotrimer but these will combine and form supramolecular Multimerin structures. The gC1q domain is crucial for the trimerisation and multimerisation.

Gene Ontology: Multimerin complex (GO:1990972); positive regulation of platelet aggregation (GO:1901731); negative regulation of wound healing (GO:0061045); platelet alpha granule (GO:0031091); integrin binding involved in cell-matrix adhesion (GO:0098640); cell adhesion mediated by integrin (GO:0033627); extracellular matrix structural constituent (GO:0005201); extracellular matrix (GO:0031012)